EC 1.7.6.1: nitrite dismutase

Other names: Nitrophorin 7; Prolixin S
Class: Oxidoreductases (EC 1.-.-.-) > Acting on other nitrogenous compounds as donors (EC 1.7.-.-) > With a nitrogenous group as acceptor (EC 1.7.6.-)
Reaction catalysed:
- 3 nitrite + 2 H(+) = 2 nitric oxide + nitrate + H2O
Rhea reactions: 3 nitrite + 2 H(+) = 2 nitric oxide + nitrate + H2O (RHEA:31367)
Comments:
- The enzyme is one of the nitrophorins from the salivary gland of the blood-feeding insect Rhodnius prolixus.
- Nitric oxide produced induces vasodilation after injection.
- Nitrophorins 2 and 4 can also catalyze this reaction.
Cofactors recorded on its proteins: heme b (2)

Swiss-Prot proteins (2 in 1 organisms):
- Rhodnius prolixus (Triatomid bug): Q94734, Q6PQK2
